Candidate Homo sapiens genes, from OCR of the figure and alias matching: PROK1, C2, PROKR1, CA3, RCAN3, RCAN2, RCAN1

Caption: Schematic representation of PROK1 induction of RCAN1-4 and IL-8. Activation of the PROKR1 by PROK1 results in the induction of IL-8 and RCAN1-4 expression. This occurs via coupling of PROKR1 to Gq protein. Activation of PLCβ by Gqα results in the production of IP3 which can then bind to IP3R in the ER and result in an efflux of calcium from the ER into the cytoplasm. In addition, the opening of calcium channels in the cell surface can also contribute to the increase in Ca2+i. This increase in Ca2+i results in calmodulin saturation, which in turn activates calcineurin. Activated calcineurin then dephosphorylates cytoplasmic NFAT. Dephosphorylated NFAT can then migrate to the nucleus and bind to binding motifs in the promoter region of RCAN1-4 and IL-8 and induce their transcription. NFAT-induced transcription of IL-8 occurs in conjunction with AP-1. The accumulation of RCAN1-4 protein results in its binding to calcineurin and the inhibition of NFAT dephosphorylation by calcineurin which prevents further expression of IL-8 and RCAN1-4. Gqα = Gq protein alpha subunit, βγ = G protein beta gamma subunits, PLCβ = phopholipase C beta, IP3 = inositol-1,4,5-triphosphate, IP3R = IP3 receptor, ER = endoplasmic reticulum, Ca2+i = intracellular ionized calcium, Cam = calmodulin, CnB = calcineurin regulatory subunit, CnA = calcineurin catalytic subunit, NFAT = nuclear factor of activated T-cells, AP-1 = activator protein 1.
Paper: Prokineticin 1 modulates IL-8 expression via the calcineurin/NFAT signaling pathway. David Maldonado-Pérez, et al. Biochim Biophys Acta. 2009 Jul;1793(7):1315-1324. PMC2707763, Fig. 6
Pathway figure: PROK1 induction of RCAN1-4 and IL-8
